Organism: Escherichia coli K-12 MG1655
EC: 1.2.1.72
Location: Cytoplasm
General function: Involved in erythrose-4-phosphate dehydrogenase activity
Specific function: Catalyzes the NAD-dependent conversion of D-erythrose 4- phosphate to 4-phosphoerythronate

Metabolites:
4-Phospho-D-erythronate; D-Erythrose 4-phosphate; Hydrogen ion; NAD; NADH; Water

Gene Ontology:
Component: cell part; cytoplasm; intracellular part
Function: binding; catalytic activity; erythrose-4-phosphate dehydrogenase activity; NAD or NADH binding; nucleotide binding; oxidoreductase activity; oxidoreductase activity, acting on the aldehyde or oxo group of donors; oxidoreductase activity, acting on the aldehyde or oxo group of donors, NAD or NADP as acceptor
Process: cellular metabolic process; coenzyme biosynthetic process; coenzyme metabolic process; cofactor metabolic process; metabolic process; oxidation reduction; pyridoxal phosphate biosynthetic process

References:
PMID 2546007, PMID 9278503, PMID 9182530, PMID 2124629, PMID 16738553, PMID 9696782, PMID 7751290

Protein: D-erythrose-4-phosphate dehydrogenase (epd, b2927, UniProt P0A9B6); also called E4PDH